Kcnj8 mouse PMID:17341678
Organism: Mus musculus
Type: Gene Ontology causal activity model

Activities:
1. activity of Kcnj8 [mutant phenotype: PMID 17341678]
   is causally upstream of or within coronary vasculature development [mutant phenotype: PMID 17341678]
2. activity of Kcnj8 [mutant phenotype: PMID 17341678]
   is causally upstream of or within endothelin production [mutant phenotype: PMID 17341678]

Gene products: Kcnj8